Caption: a) Rab regulatory cycles. Rab-GTPases are regulated by two coupled cycles: guanine-nucleotide exchange factors (GEFs) exchange GDP for GTP to generate the active Rab•GTP bound form, whereas GTPase activating proteins (GAPs) generate the inactive Rab•GDP bound form. GEFs and GAPs can be highly selective for specific Rabs. Rabs are also regulated by extraction from vesicle membranes by cytoplasmic GDP dissociation inhibitory (GDIs) proteins that bind non-selectively to Rab•GDP forms and sequester them in the cytoplasm. GDIs have a hydrophobic pocket that binds the prenylated moiety of Rabs (blue line), which is otherwise inserted into the lipid bilayer of a vesicle. Membrane-bound GDI displacement factors (GDFs) extract Rab•GDP from complexes with GDIs and re-deliver them to the membrane compartments.b) Rab11-mediated junctional transport. Retrieval of membrane proteins into early endosomes occurs through endocytosis, which is mediated through Rab5 and Arf6, respectively. Cargo from the early endosome can be recycled back to the cell surface by a fast (that is, within minutes) Rab4-mediated pathway and a slow (that is, within hours) Rab11-mediated process via late recycling endosomes. Early endosomes can also traffic cargo via Rab5 to the multivesicular body (MVB; also known as the late endosome ) and then via Rab7 to the lysosome. Late recycling endosomes can also acquire cargo via Rab11 from the Golgi. Rab11+ late recycling endosomes are delivered to the cell surface along actin filaments via MyoV motors, where these vesicles are tethered to the plasma membrane by Rab11 binding to the exocyst component Sec15 forming a tripartite docking complex. The late recycling endosome are also decorated with vesicle SNARE (vSNARE) and the SNARE component SNAP25, which binds to the exocyst. Following docking, vSNARE forms a trimeric complex with SNAP25 and the membrane tethered tSNARE to initiate fusion of the late recycling endosome with the plasma membrane and delivery of cargo.
Paper: Rab11-mediated trafficking in host-pathogen interactions. Annabel Guichard, et al. Nat Rev Microbiol. ;12(9):624-634. PMC4274738, F1
Pathway figure: Rab11-mediated trafficking in host-pathogen interactions
